WDR59: pathway-derived functional interactions
Reactome functional interaction network. Organism: Homo sapiens.

WDR59 inhibits (-) [inhibition, same complex] CASTOR1, CASTOR2, SESN1, SESN2.
WDR59 inhibits (-) [inhibition] SAMTOR.
WDR59 is functionally linked, without direction, to [activation, inhibition] ATP6V0B, ATP6V0C, ATP6V0D1, ATP6V0D2, ATP6V0E1, ATP6V0E2, ATP6V1A, ATP6V1B1, ATP6V1B2, ATP6V1C1, ATP6V1C2, ATP6V1D, ATP6V1E1, ATP6V1E2, ATP6V1F, ATP6V1G1, ATP6V1G2, ATP6V1G3, ATP6V1H, LAMTOR1, LAMTOR2, LAMTOR3, LAMTOR4, LAMTOR5, MLST8, MTOR, RHEB, RPTOR, RRAGA, RRAGB, RRAGC, RRAGD, TCIRG1.
WDR59 is functionally linked, without direction, to [same complex, same reaction] DEPDC5, ITFG2, KICS2, KPTN, MIOS, NPRL2, NPRL3, SEC13, SEH1L, SZT2, WDR24.